Organism: Haemophilus influenzae (strain PittGG)

Member: Acyl carrier protein, gene acpP (CGSHiGG_03365), UniProt A5UFV8
  Location: Cytoplasm
  Function: Carrier of the growing fatty acid chain in fatty acid biosynthesis.
  Evidence for the pathway: by sequence model
Member: 3-hydroxydecanoyl-[acyl-carrier-protein] dehydratase, gene fabA (CGSHiGG_01265), UniProt A5UEY7, EC 4.2.1.59, 5.3.3.14
  a (3R)-hydroxyacyl-[ACP] = a (2E)-enoyl-[ACP] + H2O [RHEA:13097]
  (3R)-hydroxydecanoyl-[ACP] = (2E)-decenoyl-[ACP] + H2O [RHEA:41860]
  (2E)-decenoyl-[ACP] = (3Z)-decenoyl-[ACP] [RHEA:23568]
  Location: Cytoplasm
  Function: Necessary for the introduction of cis unsaturation into fatty acids. Catalyzes the dehydration of (3R)-3-hydroxydecanoyl-ACP to E-(2)-decenoyl-ACP and then its isomerization to Z-(3)-decenoyl-ACP. Can catalyze the dehydratase reaction for beta-hydroxyacyl-ACPs with saturated chain lengths up to 16:0, being most active on intermediate chain length.
  Evidence for the pathway: by sequence model
Member: Beta-ketoacyl-[acyl-carrier-protein] synthase III, gene fabH (CGSHiGG_03380), UniProt A5UFW1, EC 2.3.1.180
  malonyl-[ACP] + acetyl-CoA + H(+) = 3-oxobutanoyl-[ACP] + CO2 + CoA [RHEA:12080]
  Location: Cytoplasm
  Evidence for the pathway: by sequence model

Pathway: fatty acid biosynthesis (lipid metabolism) in Haemophilus influenzae (strain PittGG).
